Organism: Homo sapiens
Source: TRRUST v2
Content: regulatory links found by sentence-based text mining and checked by hand

Activated targets (1):
- FCER2 (Fc epsilon receptor II): PMID 11342629

Repressed targets (3):
- BCL6 (BCL6 transcription repressor): PMID 17785200
- CD68 (CD68 molecule): PMID 12676954
- IRF3 (interferon regulatory factor 3): PMID 19955181

Targets, direction not stated (1):
- MS4A1 (membrane spanning 4-domains A1): PMID 19769942

Transcription factor: IRF4 (interferon regulatory factor 4)
